MNXR172089: reaction in the MetaNetX namespace

Reaction: Actin dimer (MNXM1099627) + GDP (MNXM1103285) + phosphate (MNXM9) = GTP (MNXM1103553) + 2 Actin (MNXM164500)
Not balanced or not checked.
EC numbers: 6.3.2

The same reaction in each source database:
- SABIO-RK 14191: GTP + 2 Actin = Phosphate + GDP + Actin dimer
